SynGO synapse annotation of Ybx3
Organism: Mus musculus
Type: Gene Ontology causal activity model
Rationale: The protein co-purifies with post-synaptic densities in a purification scheme starting from juvenile mouse hippocampus, and is identified by mass spectrometry. - The protein is listed in Sup.Table S12 tab "other fractions". 19/09/2018 Pim - Protein mentioned on row 2321 of Suppl.Table12. Experimental description: "juvenile mouse hippocampus"
Gene products: Ybx3

Annotated activities:
1. activity of Ybx3 [cell fractionation, mass spectrometry: PMID 25211037]
   occurs in: synapse (part of hippocampal formation) [PMID 25211037]